SynGO synapse annotation of Abhd17b
GO-CAM causal activity model. Organism: Rattus norvegicus.
Rationale: Figure 3: "Subcellular distribution of ABHD17" - "We further examined the localization of ABHD17B mutants (Fig. 2D) together with endogenous PSD-95 in neurons (Fig. 3D). Although overexpression of wild-type ABHD17B robustly reduced the PSD-95 cluster intensity and spine density (analyzed in detail in Fig. 6), ABHD17B was overlapped with or apposed to endogenous PSD-95 in the surviving dendritic spine. Enzymatically inactive ABHD17B-D235A, which did not affect PSD-95 clusters, was distributed to the plasma membrane and some vesicular-like structure in dendritic shafts and spines. ABHD17B-D235A clearly showed the colocalization with or apposition to PSD-95 and TfR in the dendritic spines. Palmitoylation-deficient ABHD17B-5CS showed diffuse cytoplasmic localization in the dendritic shaft and spines, and myristoylated N-myr-ABHD17B was distributed to the plasma membrane of dendritic shafts/spines more diffusely without making clear clusters than ABHD17B WT and D235A. Interestingly, ABHD17B-5CS and N-myr-ABHD17B, which were partially overlapped with endogenous PSD-95 in the dendritic spine, did not affect the PSD-95 clusters, possibly correlated with their loss of enzymatic activity (Fig. 2F)." - "All the ABHD17 members were distributed to the microsomal P3 (containing ER, Golgi apparatus, and parts of endosomes) and synaptosome fractions, and some populations localized in the PSD fraction (Fig. 3H).". Experimental description: "Differential subcellular distribution of FLAG-tagged ABHD proteins and Lypla2. Note that some populations of ABHD17A localized at the postsynaptic membranes labeled by pan-Shank antibody (red) in 14 DIV rat hippocampal neurons." - "The cDNAs of rat ...ABHD17A (NM_001006983), ... ABHD17B (NM_146096), ABHD17C (NM_133722), ..."
Gene products: Abhd17b

Annotated activities:
1. activity of Abhd17b [cell fractionation, cell-based assay, confocal microscopy, direct assay, immunodetection assay, over expression analysis, qualitative western immunoblotting: PMID 27307232]
   occurs in: postsynaptic density membrane (part of glutamatergic synapse (part of hippocampal formation)) [PMID 27307232]